Protein: PIK3CB (phosphatidylinositol-4,5-bisphosphate 3-kinase catalytic subunit beta)
Species: Homo sapiens
Database: PhosphoSitePlus regulatory sites
Protein type: Carbohydrate Metabolism - inositol phosphate; EC 2.7.1.153; KINASE; Kinase, lipid; Motility/polarity/chemotaxis
UniProt: P42338

Modified sites with a known effect (1):
- K952 sumoylation: FKSKFGIkRERVPFI | function: protein stabilization | process: signaling pathway regulation | note: PI3K signaling pathway, PI3K regulatory subunit p85-beta inhibits K952 SUMOylation | PMID 33834259
